# (Fuc)1 (Gal)5 (GlcNAc)6 (Man)3
KEGG glycan G03771

## Properties
* Mass: 2680.5
* Composition: (Fuc)1 (Gal)5 (GlcNAc)6 (Man)3

## Cross-references
* CCSD
* GlyTouCan: G15922QK
* JCGGDB: JCGG-STR010440
